Organism: Homo sapiens
Source: OmniPath curated transcription factor targets

Targets, with the resources that list them (1):
- TG (thyroglobulin): KEGG

Transcription factor: F2 (coagulation factor II, thrombin)
